Pathway figure: Hippo pathway
Paper: The Hippo Pathway in Cardiac Regeneration and Homeostasis: New Perspectives for Cell-Free Therapy in the Injured Heart. Mingjie Zheng, et al. Biomolecules. 2020 Jul;10(7):1024. PMC7407108, F1
Candidate Homo sapiens genes, from OCR of the figure and alias matching: FAT4, FRMD6, NF2, AMOTL1, MST1, SAV1, RHO, LATS1, STK25, VGLL4
Candidate Mus musculus genes, from OCR of the figure and alias matching: Fat4, Taok3, Taok1, Frmd6, Nf2, gs, Gs, Amotl1, Mst1, Sav1, Rho, Lats1, Stk25, Vgll4

Caption: Overview of the Hippo pathway. The canonical Hippo signaling pathway is a complex network of proteins: mammalian sterile 20-like (MST) kinases 1/2, the adaptor proteins Salvador homolog 1 (SAV1), large tumor suppressor (LATS) kinases 1/2, Mps one binder kinase activator protein (MOB1), the downstream transcription cofactors Yes-associated protein 1 (YAP1) and its paralog transcriptional co-activator with PDZ-binding motif (TAZ, also known as WWTR1). When Hippo signaling is on (shown in red), kinases MST1/2 and SAV1 complex, phosphorylate and activate kinases LATS1/2. LATS1/2 interacts with the adaptor MOB1 to phosphorylate YAP and its analog TAZ. YAP/TAZ undergo ubiquitination and degradation after phosphorylation. When Hippo signaling is off (shown in green), YAP/TAZ as transcriptional co-activators translocate into the nucleus and interact with TEA domain family members (TEADs) and other co-factors such as SMAD family members (SMADs), β-Catenin, pituitary homeobox 2 (PITX2), forkhead box protein O1 (FOXO1), T-box transcription factor TBX5 and Runt-related transcription factor 1/2 (RUNX1/2) to regulate gene transcription for cellular proliferation, regeneration, dedifferentiation, apoptosis and chromatin reprogramming. Transcription cofactor vestigial-like protein 4 (VGLL4) competes directly with YAP for the binding of TEADs in the nucleus [,,]. Hippo pathway activity also can be regulated by several upstream proteins such as kidney and brain expressed protein (KIBRA), neurofibromin 2 (NF2), FERM domain-containing protein 6 (FRMD6), mitogen-activated protein kinase kinase kinase kinases (MAP4Ks), striatin-interacting phosphatases and kinases (STRIPAK), serine/threonine-protein kinase 25 (STK25), Ras-associated domain family 1 isoform A (RASSF1A), thousand-and-one amino acid kinases 1/3 (TAOK1/3), P2Y2 nucleotide receptor (P2Y2R), protocadherin Fat4 (FAT4) and G-protein-coupled receptor signaling (GPCR). PKA, protein kinase A; AMOTL1, angiomotin-like protein 1.
